One subsystem of iCW773R, a genome-scale metabolic model of Corynebacterium glutamicum ATCC 13032: 13 reactions and 1 gene.
The model file names no subsystems; reactions are grouped by the subsystem or pathway that their identifiers have in BiGG, VMH, KEGG or MetaCyc, so a group may be only a fragment of its pathway.

1. PTS system, sucrose-specific IIA component, EC 2.7.1.69
   H2O [cytosol] + Sucrose [extracellular space] → D-Fructose 6-phosphate [cytosol] + D-Glucose 6-phosphate [cytosol]
   Genes: CGL_RS15125

2. adenosine transport in via proton symport, reversible
   Adenosine [extracellular space] + H+ [extracellular space] ⇌ Adenosine [cytosol] + H+ [cytosol]

3. biotin-carboxyl-carrier-protein:carbon-dioxide ligase (ADP-forming)
   ATP [cytosol] + Holo-[carboxylase] [extracellular space] + Bicarbonate [cytosol] ⇌ ADP [cytosol] + Carboxybiotin-carboxyl-carrier protein [cytosol] + H+ [cytosol] + Phosphate [cytosol]

4. inosine transport in via proton symport, reversible
   H+ [extracellular space] + Inosine [extracellular space] ⇌ H+ [cytosol] + Inosine [cytosol]

5. L-proline transport out via proton antiport
   H+ [extracellular space] + L-Proline [cytosol] → H+ [cytosol] + L-Proline [extracellular space]

6. L-trp transport via ABC system
   ATP [cytosol] + H2O [cytosol] + L-Tryptophan [extracellular space] → ADP [cytosol] + H+ [cytosol] + Phosphate [cytosol] + L-Tryptophan [cytosol]

7. phospho-L-tyrosine phosphatase
   ATP [cytosol] + H2O [cytosol] + L-Tyrosine [extracellular space] → ADP [cytosol] + H+ [cytosol] + Phosphate [cytosol] + L-Tyrosine [cytosol]

8. BIOTIN_t
   ATP [cytosol] + Biotin [extracellular space] + H2O [cytosol] → ADP [cytosol] + Biotin [cytosol] + H+ [cytosol] + Phosphate [cytosol]

9. Zinc (Zn+2) ABC transporter, efflux
   ATP [cytosol] + Biotin [cytosol] + H2O [cytosol] → ADP [cytosol] + Biotin [extracellular space] + H+ [cytosol] + Phosphate [cytosol]

10. zinc transport in via permease (no H+)
   Biotin [extracellular space] → Biotin [cytosol]

11. zinc (Zn+2) transport out via proton antiport
   Biotin [cytosol] + H+ [extracellular space] → Biotin [extracellular space] + H+ [cytosol]

12. L-ser transport via ABC system
   ATP [cytosol] + H2O [cytosol] + L-Serine [extracellular space] → ADP [cytosol] + H+ [cytosol] + Phosphate [cytosol] + L-Serine [cytosol]

13. L-ser transport out via proton antiport
   H+ [extracellular space] + L-Serine [cytosol] → H+ [cytosol] + L-Serine [extracellular space]

Subsystem: Transport